RTL8A (family with sequence similarity 127, member B)
Signalling relations curated in SPIKE. Organism: Homo sapiens.

Interacts with: UBQLN1 (Y2H) [PMID 16189514]